Organism: Staphylococcus aureus (strain JH9)

Member: 7-cyano-7-deazaguanine synthase, gene queC (SaurJH9_0736), UniProt A5IQR6, EC 6.3.4.20
  7-carboxy-7-carbaguanine + NH4(+) + 2 ATP => 7-cyano-7-carbaguanine + 2 AMP + 2 diphosphate + 2 H(+) [RHEA:27982]
  7-carboxy-7-carbaguanine + ATP + H(+) => 7-carboxyadenylyl-7-carbaguanine + diphosphate [RHEA:85175]
  7-carboxyadenylyl-7-carbaguanine + NH4(+) => 7-amido-7-carbaguanine + AMP + 2 H(+) [RHEA:85179]
  7-amido-7-carbaguanine + ATP => 7-iminomethyladenylyl-7-carbaguanine + diphosphate [RHEA:85183]
  7-iminomethyladenylyl-7-carbaguanine => 7-cyano-7-carbaguanine + AMP + H(+) [RHEA:85187]
  Cofactors: Zn(2+)
  Evidence for the pathway: by sequence model

Pathway: 7-cyano-7-deazaguanine biosynthesis (purine metabolism) in Staphylococcus aureus (strain JH9).
